Curated chemical-gene interactions, Comparative Toxicogenomics Database
Organism: Plutella xylostella

Interactions in context:
- GST-3 protein results in decreased susceptibility to the compound (PMID 9755475)

Compound: Methyl Parathion (MeSH D008743)
